Calcium Gluconate
organism not stated, Comparative Toxicogenomics Database, MeSH D002125

Interactions in context:
- [Magnesium Sulfate co-treated with Calcium Gluconate] inhibits the reaction [Oxalates inhibits the reaction [NGF protein results in increased transport of Calcium]] (PMID 21981408)
- [Magnesium Sulfate co-treated with Calcium Gluconate] inhibits the reaction [Oxalates results in decreased susceptibility to NGF protein] (PMID 21981408)
- [Magnesium Sulfate co-treated with Calcium Gluconate] inhibits the reaction [Oxaliplatin inhibits the reaction [NGF protein results in increased transport of Calcium]] (PMID 21981408)
- [Magnesium Sulfate co-treated with Calcium Gluconate] inhibits the reaction [Oxaliplatin results in decreased susceptibility to NGF protein] (PMID 21981408)
